# DP-alpha-D-mannose:(1->2)-beta-D-mannan mannosyltransferase (configuration-inverting)
KEGG reaction R12529

Equation:
GDP-mannose + 1,2-beta-Oligomannan(n) <=> GDP + 1,2-beta-Oligomannan(n+1)

Compounds:
- GDP (C00035, C10H15N5O11P2)
- GDP-mannose (C00096, C16H25N5O16P2)
- 1,2-beta-Oligomannan (C21335, H2O(C6H10O5)n)

Enzymes:
- beta-1,2-mannooligosaccharide synthase (EC 2.4.1.374)

Cross-references:
- RHEA: 61623
